Organism: Xenopus laevis
Source: PhosphoSitePlus kinase-substrate dataset
Notation: residue and position, then seven residues on each side, with modifiable residues in lower case

Substrates (1):
- kif2c.S (kinesin family member 2C S homeolog): S110 KEVAAKNsLLSESGA (in vitro, human kinase); S196 NNQGRRKsNIVKEME (in vivo and in vitro, human kinase); T95 SQNHKRKtISKIPAP (in vivo and in vitro, human kinase)

Kinase: AURKB (aurora kinase B L homeolog)
